Vascular_Permeability
Type: phenotype
Organism: Homo sapiens
Identifier: SIGNOR-PH140

Curated causal relations that act on it:
1. BDKRB2 (B2 bradykinin receptor) up-regulates Vascular_Permeability (phenotype) (indirect).
  Evidence (PMID 28966616; Homo sapiens): BK binds receptor B2 (B2R) and triggers inflammation, edema, and symptoms of anaphylaxis.
2. C3AR1 (C3a anaphylatoxin chemotactic receptor) up-regulates Vascular_Permeability (phenotype) (indirect).
  Evidence (PMID 10984054): The anaphylatoxins C3a and C5a are liberated as activation byproducts and are potent pro-inflammatory mediators that bind to specific cell surface receptors and cause leukocyte activation, smooth muscle contraction and vascular permeability
3. nitric oxide (small molecule) up-regulates Vascular_Permeability (phenotype) (indirect).
  Evidence (PMID 24078390; Homo sapiens, endothelial cell; VEGF pathway): After a period of controversial reports, evidence based on eNOS knockout mice and on eNOS-depleted EC established that microvascular hyperpermeability in response to an inflammatory challenge is regulated mainly by endothelial cells through eNOS-derived NO